hsa-miR-6776-5p
Homo sapiens, miRTarBase

Content: experimentally tested microRNA to target interactions; genes are those of the organism named

Weak evidence from HITS-CLIP, PMID 19536157 (6):
- HAUS2 (HAUS augmin like complex subunit 2)
- NRF1 (nuclear respiratory factor 1)
- RPTN (repetin)
- STON2 (stonin 2)
- STPG1 (sperm tail PG-rich repeat containing 1)
- USF3 (upstream transcription factor family member 3)

Weak evidence from HITS-CLIP, PMID 23313552 (17):
- TMEM184C (transmembrane protein 184C)
- ATL2 (atlastin GTPase 2)
- MNT (MAX network transcriptional repressor)
- LAX1 (lymphocyte transmembrane adaptor 1)
- C3orf70 (chromosome 3 open reading frame 70)
- CCDC80 (coiled-coil domain containing 80)
- COX6B1 (cytochrome c oxidase subunit 6B1)
- EXOSC2 (exosome component 2)
- DAND5 (DAN domain BMP antagonist family member 5)
- FAM151B (family with sequence similarity 151 member B)
- HPSE (heparanase)
- CDC73 (cell division cycle 73)
- ARSK (arylsulfatase family member K)
- MCF2L2 (MCF.2 cell line derived transforming sequence-like 2)
- AGMAT (agmatinase (putative))
- ALDH6A1 (aldehyde dehydrogenase 6 family member A1)
- TPGS1 (tubulin polyglutamylase complex subunit 1)

Weak evidence from HITS-CLIP, PMID 23706177 (9):
A1BG TIMM10B PRRG4 PARD6B PSMD9 CA6 SLC33A1 XIAP MED28

Weak evidence from HITS-CLIP, PMID 23824327 (38):
- RDH10 (retinol dehydrogenase 10)
- EHD4 (EH domain containing 4)
- XPNPEP3 (X-prolyl aminopeptidase 3)
- METTL8 (methyltransferase 8, tRNA N3-cytidine)
- EMCN (endomucin)
- KIAA1210 (KIAA1210)
- USP1 (ubiquitin specific peptidase 1)
- CCT4 (chaperonin containing TCP1 subunit 4)
- KCNE4 (potassium voltage-gated channel subfamily E regulatory subunit 4)
- INMT (indolethylamine N-methyltransferase)
- MSH5 (mutS homolog 5)
- TBC1D24 (TBC1 domain family member 24)
- RNASEH2B (ribonuclease H2 subunit B)
- DHX33 (DEAH-box helicase 33)
- COX18 (cytochrome c oxidase assembly factor COX18)
- RAP2B (RAP2B, member of RAS oncogene family)
- ACAP2 (ArfGAP with coiled-coil, ankyrin repeat and PH domains 2)
- TMEM65 (transmembrane protein 65)
- NMNAT1 (nicotinamide nucleotide adenylyltransferase 1)
- CCNG1 (cyclin G1)
- TIMM29 (translocase of inner mitochondrial membrane 29)
- GRK4 (G protein-coupled receptor kinase 4)
- PEX2 (peroxisomal biogenesis factor 2)
- CEP97 (centrosomal protein 97)
- FAM241A (family with sequence similarity 241 member A)
- FASN (fatty acid synthase)
- ZBTB3 (zinc finger and BTB domain containing 3)
- IL17REL (interleukin 17 receptor E like)
- NDUFB5 (NADH:ubiquinone oxidoreductase subunit B5)
- NIPA1 (NIPA magnesium transporter 1)
- MICOS10 (mitochondrial contact site and cristae organizing system subunit 10)
- DHODH (dihydroorotate dehydrogenase (quinone))
- ZSCAN29 (zinc finger and SCAN domain containing 29)
- RBMS2 (RNA binding motif single stranded interacting protein 2)
- IFT54 (intraflagellar transport 54)
- PARP2 (poly(ADP-ribose) polymerase 2)
- CCDC141 (coiled-coil domain containing 141)
- ACAA2 (acetyl-CoA acyltransferase 2)

Weak evidence from HITS-CLIP, PMID 24906430 (3):
ANGPT4 SPRYD4 TANGO2

Weak evidence from HITS-CLIP, PMID 27418678 (4):
- LETM1 (leucine zipper and EF-hand containing transmembrane protein 1)
- SSBP2 (single stranded DNA binding protein 2)
- TRMT2B (tRNA methyltransferase 2B)
- ZNF417 (zinc finger protein 417)

Weak evidence from HITS-CLIP, PMID 28735896 (2):
- MYH15 (myosin heavy chain 15)
- WHAMM (WASP homolog associated with actin, golgi membranes and microtubules)

Weak evidence from PAR-CLIP, PMID 20371350 (2):
ZBED3, ZNF703

Weak evidence from PAR-CLIP, PMID 21572407 (16):
PTK6 LYRM4 GPBP1L1 SMARCA5 SERPING1 RAB3D ALOX15 ULK1 ZNF695 UBXN2A ZNF766 YOD1 RPL32 GABPB1 SLC71A3P SACK1F

Weak evidence from PAR-CLIP, PMID 22012620 (1):
TRIM16L

Weak evidence from PAR-CLIP, PMID 22100165 (1):
- OR2A4 (olfactory receptor family 2 subfamily A member 4)

Weak evidence from PAR-CLIP, PMID 22291592 (2):
GJA5, TXNDC16

Weak evidence from PAR-CLIP, PMID 23446348 (12):
- CERS2 (ceramide synthase 2)
- CLEC4E (C-type lectin domain family 4 member E)
- CNTN4 (contactin 4)
- DMKN (dermokine)
- HDGF (heparin binding growth factor)
- KCNMB1 (potassium calcium-activated channel subfamily M regulatory beta subunit 1)
- LEAP2 (liver enriched antimicrobial peptide 2)
- MAGI3 (membrane associated guanylate kinase, WW and PDZ domain containing 3)
- TFPI (tissue factor pathway inhibitor)
- TNPO3 (transportin 3)
- ZNF321P (zinc finger protein 321, pseudogene)
- ZNRF2 (zinc and ring finger 2)

Weak evidence from PAR-CLIP, PMID 23592263 (14):
- TPM3 (tropomyosin 3)
- STIM1 (stromal interaction molecule 1)
- PRRT2 (proline rich transmembrane protein 2)
- BICDL1 (BICD family like cargo adaptor 1)
- RNPS1 (RNA binding protein with serine rich domain 1)
- SEC22C (SEC22 homolog C, vesicle trafficking protein)
- MRPS17 (mitochondrial ribosomal protein S17)
- CHAC1 (ChaC glutathione specific gamma-glutamylcyclotransferase 1)
- HIC2 (HIC ZBTB transcriptional repressor 2)
- VMA22 (vacuolar ATPase assembly factor VMA22)
- TNPO2 (transportin 2)
- DDA1 (DET1 and DDB1 associated 1)
- TMEM43 (transmembrane protein 43)
- SLC35H1 (solute carrier family 35 member H1)

Weak evidence from PAR-CLIP, PMID 24398324 (2):
PTGR3 CNOT6

Weak evidence from PAR-CLIP, PMID 26701625 (17):
NTSR1, GLIS2, LDLR, AMD1, NPLOC4, S100A16, N4BP1, MTX3, ATG9A, FOXK1, ZNF317, MPP2, MON2, MAFK, AMBRA1, RUSF1, CLUH

Weak evidence from PAR-CLIP, PMID 27292025 (44):
- TUFT1 (tuftelin 1)
- RTCB (RNA 2',3'-cyclic phosphate and 5'-OH ligase)
- MYDGF (myeloid derived growth factor)
- FCRL2 (Fc receptor like 2)
- RAB5B (RAB5B, member RAS oncogene family)
- IRAK2 (interleukin 1 receptor associated kinase 2)
- ZNF394 (zinc finger protein 394)
- ZNF641 (zinc finger protein 641)
- ALDOA (aldolase, fructose-bisphosphate A)
- SSTR2 (somatostatin receptor 2)
- SOCS5 (suppressor of cytokine signaling 5)
- MBD5 (methyl-CpG binding domain protein 5)
- GABPB2 (GA binding protein transcription factor subunit beta 2)
- PPM1K (protein phosphatase, Mg2+/Mn2+ dependent 1K)
- PPIL4 (peptidylprolyl isomerase like 4)
- TERF2 (telomeric repeat binding factor 2)
- IL17RB (interleukin 17 receptor B)
- FKBP5 (FKBP prolyl isomerase 5)
- VAMP3 (vesicle associated membrane protein 3)
- GNL3L (G protein nucleolar 3 like)
- COL9A2 (collagen type IX alpha 2 chain)
- DPPA4 (developmental pluripotency associated 4)
- EXPH5 (exophilin 5)
- KCNIP3 (potassium voltage-gated channel interacting protein 3)
- TLCD2 (TLC domain containing 2)
- STK32A (serine/threonine kinase 32A)
- SHOC2 (SHOC2 leucine rich repeat scaffold protein)
- ZNF716 (zinc finger protein 716)
- SASH1 (SAM and SH3 domain containing 1)
- ZNF555 (zinc finger protein 555)
- RILPL1 (Rab interacting lysosomal protein like 1)
- VPS53 (VPS53 subunit of GARP complex)
- GRK2 (G protein-coupled receptor kinase 2)
- PDZD4 (PDZ domain containing 4)
- CCL16 (C-C motif chemokine ligand 16)
- GAN (gigaxonin)
- SLC30A4 (solute carrier family 30 member 4)
- NR2F6 (nuclear receptor subfamily 2 group F member 6)
- ZNF157 (zinc finger protein 157)
- STEAP2 (STEAP2 metalloreductase)
- HARBI1 (harbinger transposase derived 1)
- MBD3 (methyl-CpG binding domain protein 3)
- SALL4 (spalt like transcription factor 4)
- OCIAD2 (OCIA domain containing 2)
